Candidate Homo sapiens genes, from OCR of the figure and alias matching: HDAC4, DACH2, ADRB2, TRIM63, CHRNA4, CAMK2G, CAMK2B, CAMK2A, CAMK2D, PRRT2, PRKCA, PRKCB, PRKCD, PRKCE, PRKCG, PRKCH, PRKCI, PRKCQ, PRKCZ, PRKD3

Caption: Involvement of the lysosome–autophagosome and ubiquitin–proteasome systems in acetylcholine receptor turnover at the neuromuscular junction. In the Golgi apparatus, newly formed nicotinic acetylcholine rectors (nAChR) are shuttled to the sarcolemma by rapsyn, where under the motor neuron terminal, they cluster together. Turnover of nAChRs begins with endocytosis, and then depending on the signaling pathway activated, the receptors are recycled or degraded. Activation of PKA or CaMKII leads to recycling, while activation of PKC or inhibition of PKA or CAMKII leads to degradation via autophagy. Under atrophy conditions, such as denervation, nAChR degradation is increased and MuRF1 has been shown to colocalize with endocytosed nAChRs and components of the autophagosome. Furthermore, decreases in sympathetic input at the NMJ has been shown to increase nAChR turnover through a HDAC4-myogenin-MuRF1 axis. Created with Biorender.com. Reprinted/adapted with permission from Rudolf and Straka [] (2022, Wiley and Sons, Hoboken, NJ, USA), and Rodrigues et al. [] (2022, Elsevier, Amsterdam, The Netherlands).
Paper: Ubiquitin Ligases in Longevity and Aging Skeletal Muscle. David C. Hughes, et al. Int J Mol Sci. 2022 Jul;23(14):7602. PMC9315556, F3
Pathway figure: Ubiquitin Ligases in Longevity and Aging Skeletal Muscle
